Text mining of the figure suggests these Homo sapiens genes: TGFBR2, TGFBR1, CDC42, GRB2, RHOA, SMAD7, SMAD2, SMAD4

Caption: Transforming growth factor-β signaling in a nutshell. Canonical SMAD pathway and the noncanonical crosstalk to other signaling pathways. Partly modified after [].
Paper: Angiotensin Inhibition, TGF-β and EMT in Cancer. Fabian Bernhard Pallasch, et al. Cancers (Basel). 2020 Oct;12(10):2785. PMC7601465, F3
Pathway figure: Transforming growth factorB signaling in a nutshell
